MNXR170441: reaction in the MetaNetX namespace

Reaction: hexanoyl-CoA (MNXM1103616) + 2-oxoglutarate (MNXM1368744) + O2 (MNXM735438) = CO2 (MNXM13) + succinate (MNXM25) + 2-hydroxyhexanoyl-CoA (MNXM745550)
Mass and charge balanced.
Compounds:
- hexanoyl-CoA (MNXM1103616; chebi:62620), C27H42N7O17P3S, charge -4, SMILES CCCCCC(=O)SCCNC(=O)CCNC(=O)[C@H](O)C(C)(C)COP(=O)([O-])OP(=O)([O-])OC[C@H]1O[C@@H](N2C=NC3=C2N=CN=C3N)[C@H](O)[C@@H]1OP(=O)([O-])[O-]
- 2-oxoglutarate (MNXM1368744; chebi:16810), C5H4O5, charge -2, SMILES O=C([O-])CCC(=O)C(=O)[O-]
- O2 (MNXM735438; chebi:15379), O2, charge 0, SMILES O=O
- CO2 (MNXM13; chebi:16526), CO2, charge 0, SMILES O=C=O
- succinate (MNXM25; chebi:30031), C4H4O4, charge -2, SMILES O=C([O-])CCC(=O)[O-]
- 2-hydroxyhexanoyl-CoA (MNXM745550; chebi:138630), C27H42N7O18P3S, charge -4, SMILES CCCCC(O)C(=O)SCCNC(=O)CCNC(=O)[C@H](O)C(C)(C)COP(=O)([O-])OP(=O)([O-])OC[C@H]1O[C@@H](N2C=NC3=C2N=CN=C3N)[C@H](O)[C@@H]1OP(=O)([O-])[O-]

The same reaction in each source database:
- Rhea 55172: hexanoyl-CoA + 2-oxoglutarate + O2 = 2-hydroxyhexanoyl-CoA + succinate + CO2
